Organism: Bos taurus
Type: enzyme
General function: Energy production and conversion

Associated metabolites:
Malonic acid

Protein: Sodium-dependent neutral amino acid transporter ASCT1 (gene SLC1A4, UniProt Q866Q9, BMDBP02144)